2-(2-amino-3-methoxyphenyl)-4H-1-benzopyran-4-one (part 3 of 4)
Rattus norvegicus, Comparative Toxicogenomics Database, MeSH C093973

- 2-(2-amino-3-methoxyphenyl)-4H-1-benzopyran-4-one inhibits the reaction [Cadmium Chloride results in increased phosphorylation of MAPK3 protein] (PMID 24401988, 26046303, 9822662)
- 2-(2-amino-3-methoxyphenyl)-4H-1-benzopyran-4-one inhibits the reaction [Capsaicin results in increased expression of MAPK3 protein] (PMID 15385614)
- 2-(2-amino-3-methoxyphenyl)-4H-1-benzopyran-4-one inhibits the reaction [Capsaicin results in increased phosphorylation of MAPK3 protein] (PMID 15385614)
- 2-(2-amino-3-methoxyphenyl)-4H-1-benzopyran-4-one inhibits the reaction [Chlordan inhibits the reaction [3,5-dihydroxyphenylglycine results in increased phosphorylation of MAPK3 protein]] (PMID 35137321)
- 2-(2-amino-3-methoxyphenyl)-4H-1-benzopyran-4-one inhibits the reaction [Chlordan results in increased phosphorylation of MAPK3 protein] (PMID 35137321)
- 2-(2-amino-3-methoxyphenyl)-4H-1-benzopyran-4-one inhibits the reaction [cirazoline results in increased phosphorylation of MAPK3 protein] (PMID 15550506)
- 2-(2-amino-3-methoxyphenyl)-4H-1-benzopyran-4-one inhibits the reaction [[Copper co-treated with pyrrolidine dithiocarbamic acid] results in increased phosphorylation of MAPK3 protein] (PMID 22085843)
- 2-(2-amino-3-methoxyphenyl)-4H-1-benzopyran-4-one inhibits the reaction [Dexamethasone affects the reaction [Bacterial Toxins results in increased expression of MAPK3 protein modified form]] (PMID 15353912)
- 2-(2-amino-3-methoxyphenyl)-4H-1-benzopyran-4-one inhibits the reaction [diallyl disulfide results in increased phosphorylation of MAPK3 protein] (PMID 17263507)
- 2-(2-amino-3-methoxyphenyl)-4H-1-benzopyran-4-one inhibits the reaction [diallyl trisulfide results in increased phosphorylation of MAPK3 protein] (PMID 17263507)
- 2-(2-amino-3-methoxyphenyl)-4H-1-benzopyran-4-one inhibits the reaction [dinitrophenyl-human serum albumin conjugate results in increased activity of MAPK3 protein] (PMID 10611455)
- 2-(2-amino-3-methoxyphenyl)-4H-1-benzopyran-4-one inhibits the reaction [Doxorubicin results in increased phosphorylation of MAPK3 protein] (PMID 29087013)
- 2-(2-amino-3-methoxyphenyl)-4H-1-benzopyran-4-one inhibits the reaction [Dronabinol results in increased activity of MAPK3 protein] (PMID 10700234)
- 2-(2-amino-3-methoxyphenyl)-4H-1-benzopyran-4-one inhibits the reaction [Epinephrine results in increased phosphorylation of MAPK3 protein] (PMID 17680988)
- 2-(2-amino-3-methoxyphenyl)-4H-1-benzopyran-4-one inhibits the reaction [esculetin results in increased phosphorylation of MAPK3 protein] (PMID 21600278)
- 2-(2-amino-3-methoxyphenyl)-4H-1-benzopyran-4-one inhibits the reaction [Glucose results in increased phosphorylation of MAPK3 protein] (PMID 16572112, 20060012, 31838053)
- 2-(2-amino-3-methoxyphenyl)-4H-1-benzopyran-4-one inhibits the reaction [Hydrogen Peroxide results in increased phosphorylation of MAPK3 protein] (PMID 16647178)
- 2-(2-amino-3-methoxyphenyl)-4H-1-benzopyran-4-one inhibits the reaction [Imipramine binds to and results in increased activity of MAPK3 protein] (PMID 20484120)
- 2-(2-amino-3-methoxyphenyl)-4H-1-benzopyran-4-one inhibits the reaction [ioxynil analog results in increased activity of MAPK3 protein] (PMID 20510257)
- 2-(2-amino-3-methoxyphenyl)-4H-1-benzopyran-4-one inhibits the reaction [lead acetate results in increased phosphorylation of and results in increased activity of MAPK3 protein] (PMID 11233754)
- 2-(2-amino-3-methoxyphenyl)-4H-1-benzopyran-4-one inhibits the reaction [Losartan results in increased phosphorylation of MAPK3 protein] (PMID 20056918)
- 2-(2-amino-3-methoxyphenyl)-4H-1-benzopyran-4-one inhibits the reaction [Lovastatin results in decreased phosphorylation of MAPK3 protein] (PMID 16952276)
- 2-(2-amino-3-methoxyphenyl)-4H-1-benzopyran-4-one inhibits the reaction [lysophosphatidic acid results in increased phosphorylation of MAPK3 protein] (PMID 12657697)
- 2-(2-amino-3-methoxyphenyl)-4H-1-benzopyran-4-one inhibits the reaction [Lysophosphatidylcholines results in increased phosphorylation of MAPK3 protein] (PMID 20564508)
- 2-(2-amino-3-methoxyphenyl)-4H-1-benzopyran-4-one inhibits the reaction [magnolol results in increased phosphorylation of MAPK3 protein] (PMID 15844002)
- 2-(2-amino-3-methoxyphenyl)-4H-1-benzopyran-4-one inhibits the reaction [manganese chloride results in increased phosphorylation of MAPK3 protein] (PMID 23811825)
- 2-(2-amino-3-methoxyphenyl)-4H-1-benzopyran-4-one inhibits the reaction [[Methionine deficiency co-treated with Cysteine deficiency] results in increased phosphorylation of and results in increased activity of MAPK3 protein] (PMID 11709198)
- 2-(2-amino-3-methoxyphenyl)-4H-1-benzopyran-4-one inhibits the reaction [methyl(acetoxymethyl)nitrosamine results in increased activity of MAPK3 protein] (PMID 12693035)
- 2-(2-amino-3-methoxyphenyl)-4H-1-benzopyran-4-one inhibits the reaction [Methylnitrosourea results in increased activity of MAPK3 protein] (PMID 12693035)
- 2-(2-amino-3-methoxyphenyl)-4H-1-benzopyran-4-one inhibits the reaction [muconaldehyde results in increased phosphorylation of MAPK3 protein] (PMID 15690152)
- 2-(2-amino-3-methoxyphenyl)-4H-1-benzopyran-4-one inhibits the reaction [naringin results in increased phosphorylation of MAPK3 protein] (PMID 18951945, 25773745)
- 2-(2-amino-3-methoxyphenyl)-4H-1-benzopyran-4-one inhibits the reaction [NGF protein results in increased phosphorylation of MAPK3 protein] (PMID 17324588)
- 2-(2-amino-3-methoxyphenyl)-4H-1-benzopyran-4-one inhibits the reaction [Nickel analog promotes the reaction [PDGFB protein results in increased phosphorylation of MAPK3 protein]] (PMID 22700867)
- 2-(2-amino-3-methoxyphenyl)-4H-1-benzopyran-4-one inhibits the reaction [Nitrosomethylurethane results in increased activity of MAPK3 protein] (PMID 12693035)
- 2-(2-amino-3-methoxyphenyl)-4H-1-benzopyran-4-one inhibits the reaction [Norepinephrine results in increased activity of and results in increased phosphorylation of MAPK3 protein] (PMID 20434527)
- 2-(2-amino-3-methoxyphenyl)-4H-1-benzopyran-4-one inhibits the reaction [Oleylethanolamide results in increased phosphorylation of MAPK3 protein] (PMID 16269455)
- [2-(2-amino-3-methoxyphenyl)-4H-1-benzopyran-4-one inhibits the reaction [Oleylethanolamide results in increased phosphorylation of MAPK3 protein]] which results in increased susceptibility to Doxorubicin (PMID 16269455)
- 2-(2-amino-3-methoxyphenyl)-4H-1-benzopyran-4-one inhibits the reaction [Paraquat results in increased phosphorylation of MAPK3 protein] (PMID 16687388)
- 2-(2-amino-3-methoxyphenyl)-4H-1-benzopyran-4-one inhibits the reaction [PDGFB protein results in increased phosphorylation of MAPK3 protein] (PMID 22700867)
- 2-(2-amino-3-methoxyphenyl)-4H-1-benzopyran-4-one inhibits the reaction [pentaacetyl geniposide results in increased phosphorylation of MAPK3 protein] (PMID 17651887)
- 2-(2-amino-3-methoxyphenyl)-4H-1-benzopyran-4-one inhibits the reaction [Phenylephrine results in increased phosphorylation of MAPK3 protein] (PMID 10727428)
- 2-(2-amino-3-methoxyphenyl)-4H-1-benzopyran-4-one inhibits the reaction [Quercetin results in increased phosphorylation of MAPK3 protein] (PMID 26053266, 26136938)
- 2-(2-amino-3-methoxyphenyl)-4H-1-benzopyran-4-one inhibits the reaction [Resveratrol results in increased phosphorylation of and affects the localization of MAPK3 protein] (PMID 17984113)
- 2-(2-amino-3-methoxyphenyl)-4H-1-benzopyran-4-one inhibits the reaction [[Selegiline co-treated with 1-Methyl-4-phenylpyridinium] results in increased phosphorylation of MAPK3 protein] (PMID 22019741)
- 2-(2-amino-3-methoxyphenyl)-4H-1-benzopyran-4-one inhibits the reaction [Sertraline results in increased phosphorylation of and results in increased activity of MAPK3 protein] (PMID 17728140)
- 2-(2-amino-3-methoxyphenyl)-4H-1-benzopyran-4-one inhibits the reaction [Sevoflurane results in increased phosphorylation of MAPK3 protein] (PMID 19881297)
- 2-(2-amino-3-methoxyphenyl)-4H-1-benzopyran-4-one inhibits the reaction [Smoke results in increased phosphorylation of MAPK3 protein] (PMID 18718921)
- 2-(2-amino-3-methoxyphenyl)-4H-1-benzopyran-4-one inhibits the reaction [S-Nitroso-N-Acetylpenicillamine results in increased phosphorylation of MAPK3 protein] (PMID 19252090)
- 2-(2-amino-3-methoxyphenyl)-4H-1-benzopyran-4-one inhibits the reaction [sodium arsenite results in increased activity of MAPK3 protein] (PMID 14514659)
- 2-(2-amino-3-methoxyphenyl)-4H-1-benzopyran-4-one inhibits the reaction [sodium arsenite results in increased phosphorylation of and results in increased activity of MAPK3 protein] (PMID 9710602)
- 2-(2-amino-3-methoxyphenyl)-4H-1-benzopyran-4-one inhibits the reaction [[sphingosine 1-phosphate co-treated with Glucose] results in increased expression of MAPK3 protein modified form] (PMID 22406263)
- 2-(2-amino-3-methoxyphenyl)-4H-1-benzopyran-4-one inhibits the reaction [tempol results in increased phosphorylation of MAPK3 protein] (PMID 20056918)
- 2-(2-amino-3-methoxyphenyl)-4H-1-benzopyran-4-one inhibits the reaction [Testosterone results in increased phosphorylation of MAPK3 protein] (PMID 17272394)
- 2-(2-amino-3-methoxyphenyl)-4H-1-benzopyran-4-one inhibits the reaction [Tetracaine results in increased phosphorylation of MAPK3 protein] (PMID 11981161)
- 2-(2-amino-3-methoxyphenyl)-4H-1-benzopyran-4-one inhibits the reaction [Tetradecanoylphorbol Acetate results in increased phosphorylation of and results in increased activity of MAPK3 protein] (PMID 11532878)
- 2-(2-amino-3-methoxyphenyl)-4H-1-benzopyran-4-one inhibits the reaction [TNF protein results in increased phosphorylation of MAPK3 protein] (PMID 19810018)
- 2-(2-amino-3-methoxyphenyl)-4H-1-benzopyran-4-one inhibits the reaction [Trimetazidine inhibits the reaction [Paclitaxel results in decreased phosphorylation of MAPK3 protein]] (PMID 35662665)
- 2-(2-amino-3-methoxyphenyl)-4H-1-benzopyran-4-one inhibits the reaction [Vitamin A results in increased phosphorylation of MAPK3 protein] (PMID 16510265)
- 2-(2-amino-3-methoxyphenyl)-4H-1-benzopyran-4-one results in decreased activity of and results in decreased phosphorylation of MAPK3 protein (PMID 20434527)
- [pyrazolanthrone co-treated with SB 203580 co-treated with 2-(2-amino-3-methoxyphenyl)-4H-1-benzopyran-4-one] inhibits the reaction [Quercetin results in increased phosphorylation of MAPK3 protein] (PMID 26136938)
- 2-(2-amino-3-methoxyphenyl)-4H-1-benzopyran-4-one inhibits the reaction [Aprepitant inhibits the reaction [Rotenone results in decreased phosphorylation of MAPK7 protein]] (PMID 37224993)
- 2-(2-amino-3-methoxyphenyl)-4H-1-benzopyran-4-one inhibits the reaction [[Cadmium Chloride co-treated with sodium arsenite co-treated with lead acetate] results in increased phosphorylation of MAPK8 protein] (PMID 20829427)
- 2-(2-amino-3-methoxyphenyl)-4H-1-benzopyran-4-one inhibits the reaction [Paraquat results in increased phosphorylation of MAPK8 protein] (PMID 30317802)
- 2-(2-amino-3-methoxyphenyl)-4H-1-benzopyran-4-one promotes the reaction [Tetracaine results in increased phosphorylation of MAPK8 protein] (PMID 11981161)
- 2-(2-amino-3-methoxyphenyl)-4H-1-benzopyran-4-one inhibits the reaction [[Cadmium Chloride co-treated with sodium arsenite co-treated with lead acetate] results in increased phosphorylation of MAPK9 protein] (PMID 20829427)
- 2-(2-amino-3-methoxyphenyl)-4H-1-benzopyran-4-one promotes the reaction [Tetracaine results in increased phosphorylation of MAPK9 protein] (PMID 11981161)
- 2-(2-amino-3-methoxyphenyl)-4H-1-benzopyran-4-one inhibits the reaction [manganese chloride results in increased phosphorylation of MAPT protein] (PMID 20937724)
- 2-(2-amino-3-methoxyphenyl)-4H-1-benzopyran-4-one promotes the reaction [Doxorubicin results in increased activity of MMP2 protein] (PMID 16213474)
- 2-(2-amino-3-methoxyphenyl)-4H-1-benzopyran-4-one promotes the reaction [Doxorubicin results in increased expression of MMP2 mRNA] (PMID 16213474)
- 2-(2-amino-3-methoxyphenyl)-4H-1-benzopyran-4-one inhibits the reaction [manganese chloride results in increased expression of and results in increased secretion of MMP9 protein] (PMID 23811825)
- 2-(2-amino-3-methoxyphenyl)-4H-1-benzopyran-4-one inhibits the reaction [T-2 Toxin results in increased expression of MMP9 mRNA] (PMID 29079362)
- 2-(2-amino-3-methoxyphenyl)-4H-1-benzopyran-4-one inhibits the reaction [Trimetazidine inhibits the reaction [Paclitaxel results in increased expression of MPO protein]] (PMID 35662665)
- 2-(2-amino-3-methoxyphenyl)-4H-1-benzopyran-4-one inhibits the reaction [[Bicuculline co-treated with 4-Aminopyridine] affects the localization of NCOR2 protein] (PMID 15773917)
- 2-(2-amino-3-methoxyphenyl)-4H-1-benzopyran-4-one inhibits the reaction [diphenylditelluride results in increased phosphorylation of NEFL protein] (PMID 21879721)
- 2-(2-amino-3-methoxyphenyl)-4H-1-benzopyran-4-one inhibits the reaction [Trimetazidine inhibits the reaction [Paclitaxel results in increased expression of NEFL protein]] (PMID 35662665)
- 2-(2-amino-3-methoxyphenyl)-4H-1-benzopyran-4-one inhibits the reaction [diphenylditelluride results in increased phosphorylation of NEFM protein] (PMID 21879721)
- 2-(2-amino-3-methoxyphenyl)-4H-1-benzopyran-4-one inhibits the reaction [astragaloside VI results in increased expression of NES protein] (PMID 30088176)
- 2-(2-amino-3-methoxyphenyl)-4H-1-benzopyran-4-one inhibits the reaction [Phenylephrine affects the localization of NFATC4 protein] (PMID 11044444)
- 2-(2-amino-3-methoxyphenyl)-4H-1-benzopyran-4-one inhibits the reaction [Aprepitant inhibits the reaction [Rotenone results in decreased expression of NFE2L2 protein]] (PMID 37224993)
- 2-(2-amino-3-methoxyphenyl)-4H-1-benzopyran-4-one inhibits the reaction [aureusidin affects the localization of NFE2L2 protein] (PMID 31790703)
- 2-(2-amino-3-methoxyphenyl)-4H-1-benzopyran-4-one inhibits the reaction [Dexmedetomidine inhibits the reaction [Isoflurane results in decreased expression of NFE2L2 mRNA]] (PMID 36027947)
- 2-(2-amino-3-methoxyphenyl)-4H-1-benzopyran-4-one inhibits the reaction [Dexmedetomidine inhibits the reaction [Isoflurane results in decreased expression of NFE2L2 protein]] (PMID 36027947)
- 2-(2-amino-3-methoxyphenyl)-4H-1-benzopyran-4-one inhibits the reaction [Dexmedetomidine inhibits the reaction [Isoflurane results in decreased phosphorylation of NFE2L2 protein]] (PMID 36027947)
- 2-(2-amino-3-methoxyphenyl)-4H-1-benzopyran-4-one inhibits the reaction [naringin affects the localization of NFE2L2 protein] (PMID 25773745)
- 2-(2-amino-3-methoxyphenyl)-4H-1-benzopyran-4-one inhibits the reaction [Quercetin affects the localization of NFE2L2 protein] (PMID 22056766, 24331699)
- 2-(2-amino-3-methoxyphenyl)-4H-1-benzopyran-4-one inhibits the reaction [lead acetate results in increased activity of NGF protein] (PMID 11233754)
- 2-(2-amino-3-methoxyphenyl)-4H-1-benzopyran-4-one inhibits the reaction [NGF protein results in increased expression of PLA2G4A mRNA] (PMID 22187434)
- 2-(2-amino-3-methoxyphenyl)-4H-1-benzopyran-4-one inhibits the reaction [NGF protein results in increased susceptibility to Capsaicin] (PMID 17324588)
- 2-(2-amino-3-methoxyphenyl)-4H-1-benzopyran-4-one inhibits the reaction [pentaacetyl geniposide results in increased expression of NGF mRNA] (PMID 17651887)
- 2-(2-amino-3-methoxyphenyl)-4H-1-benzopyran-4-one inhibits the reaction [pentaacetyl geniposide results in increased expression of NGF protein] (PMID 17651887)
- 2-(2-amino-3-methoxyphenyl)-4H-1-benzopyran-4-one promotes the reaction [U 0126 inhibits the reaction [NGF protein results in increased susceptibility to Capsaicin]] (PMID 17324588)
- U 0126 promotes the reaction [2-(2-amino-3-methoxyphenyl)-4H-1-benzopyran-4-one inhibits the reaction [NGF protein results in increased susceptibility to Capsaicin]] (PMID 17324588)
- 2-(2-amino-3-methoxyphenyl)-4H-1-benzopyran-4-one inhibits the reaction [pentaacetyl geniposide results in increased expression of NGFR mRNA] (PMID 17651887)
- 2-(2-amino-3-methoxyphenyl)-4H-1-benzopyran-4-one inhibits the reaction [pentaacetyl geniposide results in increased expression of NGFR protein] (PMID 17651887)
- 2-(2-amino-3-methoxyphenyl)-4H-1-benzopyran-4-one inhibits the reaction [Losartan results in increased phosphorylation of NOS1 protein] (PMID 20056918)
- 2-(2-amino-3-methoxyphenyl)-4H-1-benzopyran-4-one inhibits the reaction [tempol results in increased phosphorylation of NOS1 protein] (PMID 20056918)
- 2-(2-amino-3-methoxyphenyl)-4H-1-benzopyran-4-one inhibits the reaction [Lysophosphatidylcholines results in increased expression of NOS2 mRNA] (PMID 20564508)
- 2-(2-amino-3-methoxyphenyl)-4H-1-benzopyran-4-one inhibits the reaction [Lysophosphatidylcholines results in decreased expression of NOS3 mRNA] (PMID 20564508)
- 2-(2-amino-3-methoxyphenyl)-4H-1-benzopyran-4-one inhibits the reaction [Trimetazidine inhibits the reaction [Paclitaxel results in decreased expression of NOTCH1 mRNA]] (PMID 35662665)
- 2-(2-amino-3-methoxyphenyl)-4H-1-benzopyran-4-one promotes the reaction [Doxorubicin results in increased expression of NOX1 mRNA] (PMID 16213474)
- 2-(2-amino-3-methoxyphenyl)-4H-1-benzopyran-4-one inhibits the reaction [Glucose results in increased expression of NOX4 protein] (PMID 31838053)
- 2-(2-amino-3-methoxyphenyl)-4H-1-benzopyran-4-one inhibits the reaction [Estradiol results in increased expression of NPPA mRNA] (PMID 19111554)
- 2-(2-amino-3-methoxyphenyl)-4H-1-benzopyran-4-one inhibits the reaction [S-Nitroso-N-Acetylpenicillamine results in decreased expression of NPR3 protein] (PMID 19252090)
- 2-(2-amino-3-methoxyphenyl)-4H-1-benzopyran-4-one affects the reaction [[gastrodin co-treated with rhyncophylline] affects the reaction [1-Methyl-4-phenylpyridinium affects the expression of NQO1 protein]] (PMID 33645131)
- 2-(2-amino-3-methoxyphenyl)-4H-1-benzopyran-4-one inhibits the reaction [Dimaprit results in increased expression of NTF3 protein] (PMID 21276809)
- 2-(2-amino-3-methoxyphenyl)-4H-1-benzopyran-4-one inhibits the reaction [Histamine results in increased expression of NTF3 protein] (PMID 21276809)
- 2-(2-amino-3-methoxyphenyl)-4H-1-benzopyran-4-one inhibits the reaction [imetit results in increased expression of NTF3 protein] (PMID 21276809)
- 2-(2-amino-3-methoxyphenyl)-4H-1-benzopyran-4-one inhibits the reaction [methylhistaprodifen results in increased expression of NTF3 protein] (PMID 21276809)
- 2-(2-amino-3-methoxyphenyl)-4H-1-benzopyran-4-one inhibits the reaction [Doxorubicin results in increased cleavage of PARP1 protein] (PMID 18775851)
- [Troglitazone co-treated with 2-(2-amino-3-methoxyphenyl)-4H-1-benzopyran-4-one] results in decreased expression of PCK1 mRNA (PMID 10446394)
- 2-(2-amino-3-methoxyphenyl)-4H-1-benzopyran-4-one inhibits the reaction [Testosterone results in increased expression of PCNA mRNA] (PMID 21374593)
- 2-(2-amino-3-methoxyphenyl)-4H-1-benzopyran-4-one inhibits the reaction [Asbestos, Amosite results in increased expression of PDGFA mRNA] (PMID 11306436)
- 2-(2-amino-3-methoxyphenyl)-4H-1-benzopyran-4-one inhibits the reaction [Capsaicin results in increased expression of PDYN protein] (PMID 15385614)
- 2-(2-amino-3-methoxyphenyl)-4H-1-benzopyran-4-one inhibits the reaction [Cyclic AMP results in increased expression of PLA2G4A mRNA] (PMID 22187434)
- 2-(2-amino-3-methoxyphenyl)-4H-1-benzopyran-4-one inhibits the reaction [Cyclic AMP results in increased expression of PLA2G4A protein] (PMID 22187434)
- 2-(2-amino-3-methoxyphenyl)-4H-1-benzopyran-4-one inhibits the reaction [Norepinephrine results in increased expression of PLCB1 mRNA] (PMID 16714034)
- 2-(2-amino-3-methoxyphenyl)-4H-1-benzopyran-4-one inhibits the reaction [Norepinephrine results in increased expression of PLCB1 protein] (PMID 16714034)
- 2-(2-amino-3-methoxyphenyl)-4H-1-benzopyran-4-one inhibits the reaction [Norepinephrine results in increased expression of PLCB3 mRNA] (PMID 16714034)
- 2-(2-amino-3-methoxyphenyl)-4H-1-benzopyran-4-one inhibits the reaction [Norepinephrine results in increased expression of PLCB3 protein] (PMID 16714034)
- 2-(2-amino-3-methoxyphenyl)-4H-1-benzopyran-4-one inhibits the reaction [Norepinephrine results in increased expression of PLCD1 mRNA] (PMID 16714034)
- 2-(2-amino-3-methoxyphenyl)-4H-1-benzopyran-4-one inhibits the reaction [Norepinephrine results in increased expression of PLCD1 protein] (PMID 16714034)
- 2-(2-amino-3-methoxyphenyl)-4H-1-benzopyran-4-one inhibits the reaction [Norepinephrine results in increased expression of PLCG1 mRNA] (PMID 16714034)
- 2-(2-amino-3-methoxyphenyl)-4H-1-benzopyran-4-one inhibits the reaction [Norepinephrine results in increased expression of PLCG1 protein] (PMID 16714034)
- 2-(2-amino-3-methoxyphenyl)-4H-1-benzopyran-4-one inhibits the reaction [AICA ribonucleotide results in increased activity of PRKCZ protein] (PMID 11978788)
- 2-(2-amino-3-methoxyphenyl)-4H-1-benzopyran-4-one inhibits the reaction [2-amino-1-methyl-6-phenylimidazo(4,5-b)pyridine results in increased secretion of PRL protein] (PMID 17909072)
- 2-(2-amino-3-methoxyphenyl)-4H-1-benzopyran-4-one inhibits the reaction [Estradiol results in increased secretion of PRL protein] (PMID 17909072)
- 2-(2-amino-3-methoxyphenyl)-4H-1-benzopyran-4-one inhibits the reaction [Lysophosphatidylcholines results in decreased expression of PTGS1 mRNA] (PMID 20564508)
- 2-(2-amino-3-methoxyphenyl)-4H-1-benzopyran-4-one inhibits the reaction [cadmium sulfate results in increased expression of PTGS2 mRNA] (PMID 22767315)
- 2-(2-amino-3-methoxyphenyl)-4H-1-benzopyran-4-one inhibits the reaction [cadmium sulfate results in increased expression of PTGS2 protein] (PMID 22767315)
- 2-(2-amino-3-methoxyphenyl)-4H-1-benzopyran-4-one inhibits the reaction [Lysophosphatidylcholines results in increased expression of PTGS2 mRNA] (PMID 20564508)
- 2-(2-amino-3-methoxyphenyl)-4H-1-benzopyran-4-one inhibits the reaction [Resveratrol affects the localization of PTGS2 protein] (PMID 17984113)
- 2-(2-amino-3-methoxyphenyl)-4H-1-benzopyran-4-one inhibits the reaction [Serotonin results in increased expression of PTGS2 mRNA] (PMID 21262218)
- 2-(2-amino-3-methoxyphenyl)-4H-1-benzopyran-4-one inhibits the reaction [Folic Acid results in increased expression of PTHLH protein] (PMID 15728788)
- 2-(2-amino-3-methoxyphenyl)-4H-1-benzopyran-4-one inhibits the reaction [2,4,5,2',4',5'-hexachlorobiphenyl results in increased phosphorylation of RELA protein] (PMID 24726520)
- 2-(2-amino-3-methoxyphenyl)-4H-1-benzopyran-4-one inhibits the reaction [tert-Butylhydroperoxide results in decreased expression of RGN protein] (PMID 16677110)
- 2-(2-amino-3-methoxyphenyl)-4H-1-benzopyran-4-one inhibits the reaction [Phenylephrine results in increased phosphorylation of and results in increased activity of RPS6KA5 protein] (PMID 15522277)
- 2-(2-amino-3-methoxyphenyl)-4H-1-benzopyran-4-one inhibits the reaction [Chlordan results in increased phosphorylation of RPS6KB1 protein] (PMID 35137321)
- 2-(2-amino-3-methoxyphenyl)-4H-1-benzopyran-4-one inhibits the reaction [Arsenic Trioxide results in decreased expression of RUNX2] (PMID 24531206)
- 2-(2-amino-3-methoxyphenyl)-4H-1-benzopyran-4-one inhibits the reaction [cobaltous chloride results in increased expression of RUNX2 mRNA] (PMID 31472278)
- 2-(2-amino-3-methoxyphenyl)-4H-1-benzopyran-4-one inhibits the reaction [Quercetin results in increased expression of RUNX2 mRNA] (PMID 26053266, 26136938)
- [pyrazolanthrone co-treated with SB 203580 co-treated with 2-(2-amino-3-methoxyphenyl)-4H-1-benzopyran-4-one] inhibits the reaction [Quercetin results in increased expression of RUNX2 mRNA] (PMID 26136938)
- 2-(2-amino-3-methoxyphenyl)-4H-1-benzopyran-4-one inhibits the reaction [Ammonia results in increased secretion of S100B protein] (PMID 23284918)
- 2-(2-amino-3-methoxyphenyl)-4H-1-benzopyran-4-one inhibits the reaction [Glucose results in increased expression of SERPINE1 mRNA] (PMID 12409145)
- 2-(2-amino-3-methoxyphenyl)-4H-1-benzopyran-4-one inhibits the reaction [Hydrogen Peroxide results in increased expression of SERPINE1 mRNA] (PMID 12409145)
- 2-(2-amino-3-methoxyphenyl)-4H-1-benzopyran-4-one inhibits the reaction [Tetradecanoylphorbol Acetate results in increased expression of SERPINE1 mRNA] (PMID 12409145)
- 2-(2-amino-3-methoxyphenyl)-4H-1-benzopyran-4-one inhibits the reaction [Phenylephrine promotes the reaction [SLC12A2 protein results in increased uptake of Rubidium]] (PMID 14630635)
- 2-(2-amino-3-methoxyphenyl)-4H-1-benzopyran-4-one inhibits the reaction [Phenylephrine results in increased phosphorylation of SLC12A2 protein] (PMID 14630635)
- 2-(2-amino-3-methoxyphenyl)-4H-1-benzopyran-4-one inhibits the reaction [2,3-bis(4-hydroxyphenyl)-propionitrile results in increased expression of SLC1A2 protein] (PMID 24782323)
- 2-(2-amino-3-methoxyphenyl)-4H-1-benzopyran-4-one inhibits the reaction [4,4',4''-(4-propyl-((1)H)-pyrazole-1,3,5-triyl) tris-phenol results in increased expression of SLC1A2 protein] (PMID 24782323)
- 2-(2-amino-3-methoxyphenyl)-4H-1-benzopyran-4-one inhibits the reaction [Raloxifene Hydrochloride results in increased expression of SLC1A2 mRNA] (PMID 24782323)
- 2-(2-amino-3-methoxyphenyl)-4H-1-benzopyran-4-one inhibits the reaction [Raloxifene Hydrochloride results in increased expression of SLC1A2 protein] (PMID 24782323)
